# Frank-ter Haar syndrome
KEGG disease H01816
Category: Congenital malformation

Frank Ter Haar syndrome (FTHS) is a rare skeletal dysplasia with classical features like megalocornea, finger flexion deformities, prominent coccyx and heart defects. The main characteristics are brachycephaly, wide fontanels, prominent forehead, hypertelorism, prominent eyes, macrocornea with or without glaucoma, small chin, bowing of the long bones, and flexion deformity of the fingers. The most common underlying genetic defect in FTHS appears to be a mutation in the SH3PXD2B gene. Patients appeared to share many of the craniofacial and skeletal features normally associated with Melnick-Needles syndrome. However the autosomal recessive pattern of inheritance and congenital cardiac defects distinguished the syndrome as a separate entity.

Genes
SH3PXD2B (SH3 and PX domains 2B)

Classification
Human diseases in ICD-11 classification > 20 Developmental anomalies > Multiple developmental anomalies or syndromes > LD25  Syndromes with face or limb anomalies as a major feature

Comment
See also H00456.

Cross-references
ICD-11: LD25.1
MeSH: C537274
OMIM: 249420

References
Bendon CL et al. Frank-ter Haar syndrome associated with sagittal craniosynostosis and raised intracranial pressure. BMC Med Genet 13:104 (2012) doi:10.1186/1471-2350-13-104
Maas SM et al. Further delineation of Frank-ter Haar syndrome. Am J Med Genet A 131:127-33 (2004) doi:10.1002/ajmg.a.30244
Femitha P et al. Frank-Ter Haar syndrome in a newborn. Indian J Pediatr 79:1091-3 (2012) doi:10.1007/s12098-011-0599-2
Iqbal Z et al. Disruption of the podosome adaptor protein TKS4 (SH3PXD2B) causes the skeletal dysplasia, eye, and cardiac abnormalities of Frank-Ter Haar Syndrome. Am J Hum Genet 86:254-61 (2010) doi:10.1016/j.ajhg.2010.01.009
